Enzyme: aminodeoxyfutalosine synthase
EC 2.5.1.120
Class: Transferases > Transferring alkyl or aryl groups, other than methyl groups > Transferring alkyl or aryl groups, other than methyl groups (only sub-subclass identified to date)
Systematic name: S-adenosyl-L-methionine:3-[(1-carboxyvinyl)-oxy]benzoate adenosyltransferase (HCO3--hydrolysing, 6-amino-6-deoxyfutalosine-forming)
Also called: MqnE; AFL synthase; aminofutalosine synthase; S-adenosyl-L-methionine:3-[(1-carboxyvinyl)-oxy]benzoate adenosyltransferase (bicarbonate-hydrolysing, 6-amino-6-deoxyfutalosine-forming)

## Reaction
* S-adenosyl-L-methionine + 3-[(1-carboxyvinyl)oxy]benzoate + H2O = 6-amino-6-deoxyfutalosine + L-methionine + HCO3-

## Reactions in KEGG
* S-Adenosyl-L-methionine + 3-[(1-Carboxyvinyl)oxy]benzoate + H2O <=> 6-Amino-6-deoxyfutalosine + L-Methionine + HCO3- (R10667)

## Substrates
* S-adenosyl-L-methionine; 3-[(1-carboxyvinyl)oxy]benzoate; H2O

## Products
* 6-amino-6-deoxyfutalosine; L-methionine; HCO3-

## Pathways
* Ubiquinone and other terpenoid-quinone biosynthesis (map00130)
* Metabolic pathways (map01100)
* Biosynthesis of secondary metabolites (map01110)

## Comment
* This enzyme is a member of the 'AdoMet radical' (radical SAM) family. S-Adenosyl-L-methionine acts as both a radical generator and as the source of the transferred adenosyl group. The enzyme, found in several bacterial species, is part of the futalosine pathway for menaquinone biosynthesis.

## Orthologs
* aminodeoxyfutalosine synthase (mqnE, K18285)

## History
* EC 2.5.1.120 created 2014

## References
* Mahanta N et al. Menaquinone biosynthesis: formation of aminofutalosine requires a unique radical SAM enzyme. J Am Chem Soc 135:15318-21 (2013) PMID:24083939
